slc9a3r1a (ZFIN:ZDB-GENE-031006-7)
GO-CAM causal activity model. Organism: Danio rerio.

Annotated activities:
- nherf1a acts causally upstream of or within receptor clustering [genetic interaction: PMID 19332888]
- nherf1a acts causally upstream of or within otic vesicle development [mutant phenotype: PMID 27055101]
- nherf1a acts causally upstream of or within ventricular system development [mutant phenotype: PMID 27055101]
- nherf1a acts causally upstream of or within sodium ion homeostasis [genetic interaction: PMID 19332888]
- nherf1a acts causally upstream of or within protein targeting to membrane [genetic interaction: PMID 19332888]